EC 2.4.1.19: cyclomaltodextrin glucanotransferase (BRENDA) (part 12 of 18)
Reaction: Cyclizes part of a (1->4)-alpha-D-glucan chain by formation of a (1->4)-alpha-D-glucosidic bond

pH optimum:
- the enzymes are more active in glycine/NaOH buffer compared with Na2HPO4/NaH2PO4 buffer at the same pH; Paenibacillus macerans [Li 2010b]
- 10; Bacillus ohbensis, Bacillus sp. Y112 [Tonkova 1998, Li 2020]
- 10 (AL-6); Bacillus sp. (in: Bacteria) [Tonkova 1998]
- 10 (around, wild-type enzyme and mutant enzymes A223H, A223R and A223K, gamma-cyclodextrin-forming activity); Evansella clarkii [Nakagawa 2006]
- 10.3 (var. alkalophilus, ATCC 21783); Niallia circulans [Tonkova 1998]
- 4 (INMIA 3849); Salimicrobium halophilum [Tonkova 1998]
- 4 (starch degrading activity, wild-type enzyme); Bacillus sp. (in: Bacteria) [Kanai 2004]
- 4.5; Thermoanaerobacter sp. [Tao 2019]
- 4.5-4.7; Niallia circulans [Akimaru 1991]
- 4.5-4.7 (var. alkalophilus ATCC 21783, second pH optimum at 7.5-8.5); Niallia circulans [Tonkova 1998]
- 4.5-5 (ATCC 21783, crude enzyme, second pH optimum at 8.0-9.0); Niallia circulans [Nakamura 1976]
- 4.5-7; Thermoanaerobacterium thermosulfurigenes [Tonkova 1998]
- 4.6 (ATCC 21783 contains 3 isozymes, neutral, alkalic and acidic, possessing markedly different pH optima, 4.6, 7.0 and 9.5); Niallia circulans [Kato 1984, Maekelae 1988]
- 5; Geobacillus stearothermophilus, Bacillus cereus, Bacillus sp. (in: Bacteria), Bacillus ohbensis, Paenibacillus macerans, Niallia circulans, Anaerobranca gottschalkii [Tonkova 1998, Han 2020, Tao 2019]
- 5 (ATCC 39612/Ha3-3-2, starch dextrinizing activity, second pH optimum at 9.0); Bacillus sp. (in: Bacteria) [Nomoto 1986]
- 5 (free and glutaraldehyde-activated chitosan spheres-immobilized enzyme); Thermoanaerobacter sp. [Schoeffer 2013]
- 5 (optimum pH for L-ascorbic acid-2-O-alpha-D-glucoside formation); Geobacillus stearothermophilus [Tanaka 1991]
- 5 (purified enzyme); Pyrococcus furiosus [Lee 2007]
- 5-5.5; Thermococcus sp. [Tachibana 1999]
- 5-5.7; Paenibacillus macerans, Bacillus sp. (in: Bacteria), Priestia megaterium [Kitahata 1974, Nomoto 1986, Akimaru 1991, Tonkova 1998]
- 5-5.7 (IFO 3490); Paenibacillus macerans [Tonkova 1998]
- 5-5.7 (No. 5 strain); Bacillus sp. (in: Bacteria) [Kitahata 1974]
- 5-6; Bacillus autolyticus [Tomita 1993]
- 5-6 (strain BIO-9m); Bacillus licheniformis [Abelyan 2002]
- 5-6.5 (strain B-4025); Bacillus licheniformis [Abelyan 2002]
- 5-8; Paenibacillus illinoisensis [Doukyu 2003]
- 5.2 (assay at); Paenibacillus macerans, Thermoanaerobacter sp. [Svensson 2009]
- 5.2 (strain M5 a1); Klebsiella oxytoca [Bender 1977]
- 5.4-5.8; Paenibacillus macerans [Stavn 1979]
- 5.5; Paenibacillus macerans, Geobacillus stearothermophilus, Niallia circulans, Bacillus ohbensis, Thermococcus sp., Paenibacillus sp. JK-12, Thermoanaerobacter sp., Parageobacillus thermoglucosidasius [Pongsawasdi 1988, Akimaru 1991, Bovetto 1992a, Nakamura 1994, Kelly 2009, Li 2010b, Tao 2019, Xia 2017, Jia 2018]
- 5.5 (C31); Niallia circulans [Pongsawasdi 1988]
- 5.5 (amylolytic activity assay at); Niallia circulans [Costa 2009]
- 5.5 (and a second optimum at pH 9.0); Paenibacillus campinasensis [Alves-Prado 2006]
- 5.5 (assay at); Geobacillus stearothermophilus, Bacillus sp. (in: Bacteria) [Shibuya 2003, Kelly 2009]
- 5.5 (enzyme immobilized on glyoxyl-agarose and free enzyme present similar pH/activities profiles, with two peaks at pH values of 5.5 and 7 and a minimum at pH 6.0-6.5 in both amylolytic and CGTase activities); Niallia circulans [Ferrarotti 2006]
- 5.5 (immobilized enzyme); Paenibacillus macerans [Ivony 1983]
- 5.5 (strain 1011, wild-type); Bacillus sp. (in: Bacteria) [Nakamura 1994]
- 5.5-5.8 (strain BIO-3m); Niallia circulans [Abelyan 2002]
- 5.5-5.8 (strain E 192); Niallia circulans [Bovetto 1992a]
- 5.5-6; Thermococcus kodakarensis [Rashid 2002]
- 5.5-7 (strain B-4018); Niallia circulans [Abelyan 2002]
- 5.5-8.5; Cytobacillus firmus [Gawande 1999]
- 5.7 (assay at); Geobacillus stearothermophilus [Zhao 2008]
- 5.7 (recombinant enzyme, cgtM gene product); Paenibacillus macerans [Fujiwara 1992b]
- 5.8-6; Niallia circulans [Tsuchiyama 1991]
- 5.9; Paenibacillus macerans [Ivony 1983]
- 5.9-6.5 (the optimum pH for dextrinizing and cyclization activities of purified CGTases from both sources are similar around pH 6.5 and pH 5.9 respectively); Paenibacillus sp. [Charoensakdi 2007]
- 6; Geobacillus stearothermophilus, Weizmannia coagulans, Bacillus sp. (in: Bacteria), Niallia circulans, Cytobacillus firmus, Thermoanaerobacterium thermosulfurigenes, Thermoanaerobacter sp., uncultured Carboxydocella sp., Bacillus sp. N-227, Paenibacillus sp., Paenibacillus sp. JB-13 [Akimaru 1991, Fujiwara 1992b, Chung 1998, Tonkova 1998, Sian 2004, Rahman 2006, Moriwaki 2007, Kelly 2009, Ara 2015, Dura 2016, Koo 2015, Wang 2017, Tao 2020, Tao 2019]
- 6 (INMIA A7/1); Bacillus sp. (in: Bacteria) [Tonkova 1998]
- 6 (and 8.0); Alkalihalobacillus pseudalcaliphilus [Kitayska 2011]
- 6 (and 9.0); Alkalihalobacillus pseudalcaliphilus [Atanasova 2011]
- 6 (assay at); Thermoanaerobacterium thermosulfurigenes, Saccharomyces cerevisiae, Niallia circulans, Paenibacillus macerans, Thermoanaerobacter sp., Bacillus sp. (in: Bacteria), Paenibacillus sp. [Kelly 2008a, Shim 2007, Kelly 2008b, Li 2009a, Li 2010a, Fiedorowicz 2009, Lo 2009, Yoon 2009, Li 2009b, Li 2009c, Kaulpiboon 2010a]
- 6 (cgt-1 gene product); Geobacillus stearothermophilus [Fujiwara 1992b]
- 6 (cyclization activity); Lysinibacillus sphaericus [Moriwaki 2009]
- 6 (immobilized enzyme); Thermoanaerobacter sp. [Amud 2008]
- 6 (native enzyme); Paenibacillus macerans [Kaulpiboon 2007]
- 6 (strain BC251 enzyme); Niallia circulans [Kelly 2009]
- 6-6.5 (strain BIO-13m); Weizmannia coagulans [Abelyan 2002]
- 6-7; Thermoactinomyces vulgaris [Abelyan 2002]
- 6-7 (for the product of genistein monoglucoside, the enzyme's yield reaches the highest level at pH 6.5, while the most genistein diglucoside is obtained at pH 7.0); Paenibacillus macerans [Han 2017]
- 6-7 (strain BIO-12H); Salimicrobium halophilum [Abelyan 2002]
- 6-8 (native enzyme); Paenibacillus sp. [Kaulpiboon 2007]
- 6-9; Anaerobranca gottschalkii [Thiemann 2004]
- 6.1-6.2; Paenibacillus macerans [DePinto 1968]
- 6.1-6.2 (ATCC 8514); Paenibacillus macerans [Tonkova 1998]
- 6.4 (assay at); Niallia circulans [Gaston 2009]
- 6.5; Paenibacillus macerans, Paenibacillus campinasensis, Paenibacillus pabuli, Bacillus cereus [Tonkova 1998, Alves-Prado 2007, Jemli 2007, Han 2013b, Abdel-Naby 2015]
- 6.5 (INMIA T6, INMIA T 42); Bacillus sp. (in: Bacteria) [Tonkova 1998]
- 6.5 (strain BIO-2m); Paenibacillus macerans [Abelyan 2002]
- 6.5 (wild-type enzyme); Cytobacillus firmus [Lee 2003]
- 6.5-7 (for the product of genistein monoglucoside, its yield reaches the highest level at pH 6.5, while the most genistein diglucoside is obtained at pH 7.0); Paenibacillus macerans [Han 2017]
- 6.5-7 (strain BIO-13H); Salimicrobium halophilum [Abelyan 2002]
- 6.5-8 (ATCC 39612/Ha3-3-2, cyclodextrin forming activity); Bacillus sp. (in: Bacteria) [Nomoto 1986]
- 6.5-8.5; Lederbergia lentus [Sabioni 1992]
- 6.8; Klebsiella pneumoniae [Kelly 2009]
- 6.8 (strain BC8 enzyme); Niallia circulans [Kelly 2009]
- 7; Priestia megaterium, Paenibacillus macerans, Niallia circulans, Bacillus cereus, Cytobacillus firmus, Alkalihalobacillus lehensis, Bacillus sp. (in: Bacteria), Alkalihalobacillus alcalophilus [Nakamura 1976, Maekelae 1988, Akimaru 1991, Tonkova 1998, Jaitak 2009, Elbaz 2015, Rostinawati 2015, Tao 2019]
- 7 (ATCC 21783 contains 3 isozymes, neutral, alkalic and acidic, possessing markedly different pH optima, 4.6, 7.0 and 9.5); Niallia circulans [Maekelae 1988]
- 7 (ATCC 21783, purified enzyme, crude enzyme has 3 pH optima, 4.5-5.0, 7.0 and 8.0-9.0); Niallia circulans [Nakamura 1976]
- 7 (ATCC 8514, IFO3490); Paenibacillus macerans [Tonkova 1998]
- 7 (alpha- and beta-cyclizing activity assay at); Niallia circulans [Costa 2009]
- 7 (assay at); Cytobacillus firmus, Priestia megaterium [Savergave 2008, Zhekova 2008]
- 7 (enzyme immobilized on glyoxyl-agarose and free enzyme present similar pH/activities profiles, with two peaks at pH values of 5.5 and 7 and a minimum at pH 6.0-6.5 in both amylolytic and CGTase activities); Niallia circulans [Ferrarotti 2006]
- 7 (presence of 1.5 M NaCl); Haloferax mediterranei [Bautista 2012]
- 7 (starch degrading activity, mutant enzyme F283L); Bacillus sp. (in: Bacteria) [Kanai 2004]
- 7-10 (strain AL-6); Bacillus sp. (in: Bacteria) [Fujita 1990, Tonkova 1998]
- 7-8 (pH optimum for gamma-cyclodextrin production); Alkalihalobacillus pseudalcaliphilus [Zhang 2017]
- 7.2; Salimicrobium halophilum, Priestia megaterium [Tonkova 1998, Pishtiyski 2008]
- 7.4; Paenibacillus illinoisensis [Lee 2013]
- 7.5 (assay at); Bacillus sp. (in: Bacteria) [Kuo 2009]
- 7.5-10.5 (strain AL-6, cyclodextrin forming); Bacillus sp. (in: Bacteria) [Fujita 1990]
- 7.5-8.5 (var. alkalophilus ATCC 21783, second pH optimum at 4.5-4.7); Niallia circulans [Tonkova 1998]
- 8; Bacillus subtilis, Bacillus sp. SK 13.002 [Fujita 1990, Tao 2019]
- 8 (and 6.0); Alkalihalobacillus pseudalcaliphilus [Kitayska 2011]
- 8 (beta-cyclodextrin production shows increment up to pH 8.0 but decreases at pH values higher than 9); Bacillus sp. (in: Bacteria) [Hirano 2005]
- 8 (strain AL-6, starch dextrinizing); Bacillus sp. (in: Bacteria) [Fujita 1990]
- 8-10 (gamma-cyclodextrin production, reaction with 10% starch); Bacillus sp. (in: Bacteria) [Hirano 2005]
- 8-9; Niallia circulans [Abelyan 2002]
- 8-9 (ATCC 21783, crude enzyme, second pH optimum at 4.5-5.0); Niallia circulans [Nakamura 1976]
- 8-9 (strain BA-4229); Alkalihalobacillus alcalophilus [Abelyan 2002]
- 8.5; Bacillus sp. (in: Bacteria) [Cao 2005]
- 8.5 (assay at); Bacillus sp. (in: Bacteria), Anaerobranca gottschalkii [Go 2007, Kelly 2009]
- 8.5 (strain B-3103); Alkalihalobacillus alcalophilus [Abelyan 2002]
- 8.5 (strain B4006); Geobacillus stearothermophilus [Abelyan 2002]
- 9; Bacillus sp. (in: Bacteria), Salipaludibacillus agaradhaerens, Bacillus sp. ND1 [Kato 1984, Prema 1990, Jung 2007, Ibrahim 2012, Upadhyay 2019]
- 9 (ATCC 21783, immobilized enzyme, acid enzyme activity disappeared); Niallia circulans [Kato 1984]
- 9 (ATCC 39612/Ha3-3-2, starch dextrinizing activity, second pH optimum at 5.0); Bacillus sp. (in: Bacteria) [Nomoto 1986]
- 9 (and 6.0); Alkalihalobacillus pseudalcaliphilus [Atanasova 2011]
- 9 (and a second optimum at pH 5.5); Paenibacillus campinasensis [Alves-Prado 2006]
- 9 (gamma-cyclodextrin production, reaction with 1% starch); Bacillus sp. (in: Bacteria) [Hirano 2005]
- 9 (pH optimum for beta-cyclodextrin production); Alkalihalobacillus pseudalcaliphilus [Zhang 2017]
- 9-11 (strain dependent); Bacillus sp. (in: Bacteria) [Atanasova 2008]
- 9.5 (ATCC 21783 contains 3 isozymes, neutral, alkalic and acidic, possessing markedly different pH optima, 4.6, 7.0 and 9.5); Niallia circulans [Maekelae 1988]

References:
[DePinto 1968] DePinto, J.A.; Campbell, L.L. Purification and properties of the amylase of Bacillus macerans (1968), Biochemistry, 7, 114-120.
[Kitahata 1974] Kitahata, S.; Tsuyama, N.; Okada, S. Purification and some properties of cyclodextrin glycosyltransferase from a strain of Bacillus species (1974), Agric. Biol. Chem., 38, 387-393.
[Nakamura 1976] Nakamura, N.; Horikoshi, K. Purification and properties of neutral-cyclodextrin glycosyl-transferase of an alkalophilic Bacillus sp. (1976), Agric. Biol. Chem., 40, 1785-1791.
[Bender 1977] Bender, H. Cyclodextrin glucanotransferase from Klebsiella pneumoniae. 1. Formation, purification and properties of the enzyme from Klebsiella pneumoniae M 5 al (1977), Arch. Microbiol., 111, 271-282.
[Stavn 1979] Stavn, A.; Granum, P.E. Purification and physiocochemical properties of an extra-cellular cycloamylose (cyclodextrin) glucanotransferase from Bacillus macerans (1979), Carbohydr. Res., 75, 243-250.
[Ivony 1983] Ivony, K.; Szajani, B.; Seres, G. Immobilization of starch-degrading enzymes. I. A comparative study on soluble and immobilized cyclodextrin glycosyltransferase (1983), J. Appl. Biochem., 5, 158-164.
[Kato 1984] Kato, T.; Horikoshi, K. Immobilzed cyclomaltodextrin glucanotransferase of an alkalophilic Bacillus sp. No. 38-2 (1984), Biotechnol. Bioeng., 26, 595-598.
[Nomoto 1986] Nomoto, M.; Chen, C.C.; Sheu, D.C. Purification and characterization of cyclodextrin glucanotransferase from an alkalophilic bacterium of Taiwan (1986), Agric. Biol. Chem., 50, 2701-2707.
[Maekelae 1988] Maekelae, M.; Mattsson, P.; Schinina, M.E.; Korpela, T. Purification and properties of cyclomaltodextrin glucanotransferase from an alkalophilic Bacillus (1988), Biotechnol. Appl. Biochem., 10, 414-427.
[Pongsawasdi 1988] Pongsawasdi, P.; Yagisawa, M. Purification and properties of cyclomaltodextrin glucanotransferase from Bacillus circulans (1988), Agric. Biol. Chem., 52, 1099-1103.
[Fujita 1990] Fujita, Y.; Tsubouchi, H.; Inagi, Y.; Tomita, K.; Ozaki, A.; Nakanishi, K. Purification and properties of cyclodextrin glycosyltransferase from Bacillus sp. AL-6 (1990), J. Ferment. Bioeng., 70, 150-154.
[Prema 1990] Prema, P.; Sreedharan V.P.; Raja, K.C.M.; Ramakrishna, S.V.in Studies on cyclodextrin glycosyltransferase production and characterization (1990), Min. Int. Symp. Cyclodextrins, 5th Ed. (Duchene, D. , ed. ) Sante, Paris Fr., , 46-49.
[Akimaru 1991] Akimaru, K.; Yagi, T.; Yamamoto, S. Purification and properties of Bacillus coagulans cyclomaltodextrin glucanotransferase (1991), J. Ferment. Bioeng., 71, 322-328.
[Tanaka 1991] Tanaka, M.; Muto, N.; Yamamoto, I. Characterization of Bacillus stearothermophilus cyclodextrin glucanotransferase in ascorbic acid 2-O-alpha-glucoside formation (1991), Biochim. Biophys. Acta, 1078, 127-132.
[Bovetto 1992a] Bovetto, L.J.; Backer, D.P.; Villette, J.R.; Sicard, P.J.; Bouquelet, S.J.L. Cyclomaltodextrin glucanotransferase from Bacillus circulans E 192. I. Purification and characterization of the enzyme (1992), Biotechnol. Appl. Biochem., 15, 48-58.
[Fujiwara 1992b] Fujiwara, S.; Kakihara, H.; Woo, K.B.; Lejeune, A.; Kanemoto, M.; Sakaguchi, K.; Imanaka, T. Cyclization characteristics of cyclodextrin glucanotransferase are conferred by the NH2-terminal region of the enzyme (1992), Appl. Environ. Microbiol., 58, 4016-4025.
[Sabioni 1992] Sabioni, J.G.; Park, Y.K. production and characterization of cyclodextrin glycosyltransferase from Bacillus lentus (1992), Starch Staerke, 44, 225-229.
[Tomita 1993] Tomita, K.; Kaneda, M.; Kawamura, K.; Nakanishi, K. Purification and properties of a cyclodextrin glucanotransferase from Bacillus autolyticus 11149 and selective formation of beta-cyclodextrin (1993), J. Ferment. Bioeng., 75, 89-92.
[Nakamura 1994] Nakamura, A.; Haga, K.; Yamane, K. Four aromatic residues in the active center of cyclodextrin glucanotransferase from alkalophilic Bacillus sp. 1011: effects of replacements on substrate binding and cyclization characteristics (1994), Biochemistry, 33, 9929-9936.
[Chung 1998] Chung, H.C.; Yoon, S.H.; Lee, M.J.; Kim, M.J.; Kweon, K.S.; Lee, I.W.; Kim, J.W.; Oh, B.H.; Lee, H.S.; Spiridonova, V.A.; Park, K.H. Characterization of a thermostable cyclodextrin glucanotransferase isolated from Bacillus stearothermophilus ET1 (1998), J. Agric. Food Chem., 46, 952-959.
[Tonkova 1998] Tonkova, A. Bacterial cyclodextrin glucanotransferase (1998), Enzyme Microb. Technol., 22, 678-686.
[Gawande 1999] Gawande, B.N.; Goel, A.; Patkar, A.Y.; Nene, S.N. Purification and properties of a novel raw starch degrading cyclomaltodextrin glucanotransferase from Bacillus firmus (1999), Appl. Microbiol. Biotechnol., 51, 504-509.
[Tachibana 1999] Tachibana, Y.; Kuramura, A.; Shirasaka, N.; Suzuki, Y.; Yamamoto, T.; Fujiwara, S.; Takagi, M.; Imanaka, T. Purification and characterization of an extremely thermostable cyclomaltodextrin glucanotransferase from a newly isolated hyperthermophilic archaeon, a Thermococcus sp (1999), Appl. Environ. Microbiol., 65, 1991-1997.
[Abelyan 2002] Abelyan, V.A.; Balayan, A.M.; Manukyan, L.S.; Afyan, K.B.; Meliksetyan, V.S.; Andreasyan, N.A.; Markosyan, A.A. Characteristics of cyclodextrin production using cyclodextrin glucanotransferases from various groups of microorganisms (2002), Appl. Biochem. Microbiol., 38, 616-624.
[Rashid 2002] Rashid, N.; Cornista, J.; Ezaki, S.; Fukui, T.; Atomi, H.; Imanaka, T. Characterization of an archaeal cyclodextrin glucanotransferase with a novel C-terminal domain (2002), J. Bacteriol., 184, 777-784.
[Doukyu 2003] Doukyu, N.; Kuwahara, H.; Aono, R. Isolation of Paenibacillus illinoisensis that produces cyclodextrin glucanotransferase resistant to organic solvents (2003), Biosci. Biotechnol. Biochem., 67, 334-340.
[Hirano 2005] Hirano, K.; Ishihara, T.; Ogasawara, S.; Maeda, H.; Abe, K.; Nakajima, T.; Yamagata, Y. Molecular cloning and characterization of a novel gamma-CGTase from alkalophilic Bacillus sp. (2005), Appl. Microbiol. Biotechnol., 70, 193-201.
[Thiemann 2004] Thiemann, V.; Donges, C.; Prowe, S.G.; Sterner, R.; Antranikian, G. Characterisation of a thermoalkali-stable cyclodextrin glycosyltransferase from the anaerobic thermoalkaliphilic bacterium Anaerobranca gottschalkii (2004), Arch. Microbiol., 182, 226-235.
[Cao 2005] Cao, X.; Jin, Z.; Wang, X.; Chen, F. A novel cyclodextrin glycosyltransferase from an alkalophilic Bacillus species: purification and characterization (2005), Food Res. Int., 38, 309-314.
[Tsuchiyama 1991] Tsuchiyama, Y.; Yamamoto, K.; Asou, T.; Okabe, M.; Yagi, Y.; Okamoto, R. A novel process of cyclodextrin production by use of specific adsorbents. Part I. Screening of specific adsorbents (1991), J. Ferment. Bioeng., 71, 407-412.
[Lee 2003] Lee, K.W.; Shin, H.D.; Lee, Y.H. Catalytic function and affinity purification of site-directed mutant beta-cyclodextrin glucanotransferase from alkalophilic Bacillus firmus var. alkalophilus (2003), J. Mol. Catal. B, 26, 157-165.
[Sian 2004] Sian, H.K.; Said, M.; Hassan, O.; Kamaruddin, K.; Ismail, A.F.; Rahman, R.A.; Mahmood, N.A.N.; Illias, R.M. Purification and characterization of cyclodextrin glucanotransferase from alkalophilic Bacillus sp. G1 (2004), Proc. Biochem., 40, 1101-1111.
[Kanai 2004] Kanai, R.; Haga, K.; Akiba, T.; Yamane, K.; Harata, K. Role of Phe283 in enzymatic reaction of cyclodextrin glycosyltransferase from alkalophilic Bacillus sp.1011: Substrate binding and arrangement of the catalytic site (2004), Protein Sci., 13, 457-465.
[Shibuya 2003] Shibuya, T.; Aga, H.; Watanabe, H.; Sonoda, T.; Kubota, M.; Fukuda, S.; Kurimoto, M.; Tsujisaka, Y. Transglycosylation of glycosyl residues to cyclic tetrasaccharide by Bacillus stearothermophilus cyclomaltodextrin glucanotransferase using cyclomaltodextrin as the glycosyl donor (2003), Biosci. Biotechnol. Biochem., 67, 1094-1100.
[Alves-Prado 2006] Alves-Prado, H.F.; Gomes, E.; Da Silva, R. Evaluation of solid and submerged fermentations for the production of cyclodextrin glycosyltransferase by Paenibacillus campinasensis H69-3 and characterization of crude enzyme (2006), Appl. Biochem. Biotechnol., 129-132, 234-246.
[Ferrarotti 2006] Ferrarotti, S.A.; Bolivar, J.M.; Mateo, C.; Wilson, L.; Guisan, J.M.; Fernandez-Lafuente, R. Immobilization and stabilization of a cyclodextrin glycosyltransferase by covalent attachment on highly activated glyoxyl-agarose supports (2006), Biotechnol. Prog., 22, 1140-1145.
[Rahman 2006] Rahman, K.; Illias, R.M.; Hassan, O.; Mahmood, N.A.; Rashid, N.A. Molecular cloning of a cyclodextrin glucanotransferase gene from alkalophilic Bacillus sp. TS1-1 and characterization of the recombinant enzyme (2006), Enzyme Microb. Technol., 39, 74-84.
[Kaulpiboon 2007] Kaulpiboon, J.; Pongsawasdi, P.; Zimmermann, W. Molecular imprinting of cyclodextrin glycosyltransferases from Paenibacillus sp. A11 and Bacillus macerans with gamma-cyclodextrin (2007), FEBS J., 274, 1001-1010.
[Nakagawa 2006] Nakagawa, Y.; Takada, M.; Ogawa, K.; Hatada, Y.; Horikoshi, K. Site-directed mutations in alanine 223 and glycine 255 in the acceptor site of gamma-cyclodextrin glucanotransferase from alkalophilic Bacillus clarkii 7364 affect cyclodextrin production (2006), J. Biochem., 140, 329-336.
[Alves-Prado 2007] Alves-Prado, H.F.; Gomes, E.; da Silva, R. Purification and characterization of a cyclomaltodextrin glucanotransferase from Paenibacillus campinasensis strain H69-3 (2007), Appl. Biochem. Biotechnol., 137-140, 41-55.
[Pishtiyski 2008] Pishtiyski, I.; Popova, V.; Zhekova, B. Characterization of cyclodextrin glucanotransferase produced by Bacillus megaterium (2008), Appl. Biochem. Biotechnol., 144, 263-272.
[Amud 2008] Amud, A.E.; da Silva, G.R.; Tardioli, P.W.; Soares, C.M.; Moraes, F.F.; Zanin, G.M. Methods and supports for immobilization and stabilization of cyclomaltodextrin glucanotransferase from Thermoanaerobacter (2008), Appl. Biochem. Biotechnol., 146, 189-201.
[Atanasova 2008] Atanasova, N.; Petrova, P.; Ivanova, V.; Yankov, D.; Vassileva, A.; Tonkova, A. Isolation of novel alkaliphilic Bacillus strains for cyclodextrin glucanotransferase production (2008), Appl. Biochem. Biotechnol., 149, 155-167.
[Jemli 2007] Jemli, S.; Ben Messaoud, E.; Ayadi-Zouari, D.; Naili, B.; Khemakhem, B.; Bejar, S. A beta-cyclodextrin glycosyltransferase from a newly isolated Paenibacillus pabuli US132 strain: purification, properties and potential use in bread-making (2007), Biochem. Eng. J., 34, 44-50.
[Kelly 2008a] Kelly, R.M.; Leemhuis, H.; Rozeboom, H.J.; van Oosterwijk, N.; Dijkstra, B.W.; Dijkhuizen, L. Elimination of competing hydrolysis and coupling side reactions of a cyclodextrin glucanotransferase by directed evolution (2008), Biochem. J., 413, 517-525.
[Jung 2007] Jung, S.; Kim, T.; Lee, K.; Lee, Y. Catalytic properties of beta -cyclodextrin glucanotransferase from alkalophilic Bacillus sp. BL-12 and intermolecular transglycosylation of stevioside (2007), Biotechnol. Bioprocess Eng., 12, 207-212.
[Lee 2007] Lee, M.H.; Yang, S.J.; Kim, J.W.; Lee, H.S.; Kim, J.W.; Park, K.H. Characterization of a thermostable cyclodextrin glucanotransferase from Pyrococcus furiosus DSM3638 (2007), Extremophiles, 11, 537-541.
[Shim 2007] Shim, J.H.; Seo, N.S.; Roh, S.A.; Kim, J.W.; Cha, H.; Park, K.H. Improved bread-baking process using Saccharomyces cerevisiae displayed with engineered cyclodextrin glucanotransferase (2007), J. Agric. Food Chem., 55, 4735-4740.
[Charoensakdi 2007] Charoensakdi, R.; Murakami, S.; Aoki, K.; Rimphanitchayakit, V.; Limpaseni, T. Cloning and expression of cyclodextrin glycosyltransferase gene from Paenibacillus sp. T16 isolated from hot spring soil in northern Thailand (2007), J. Biochem. Mol. Biol., 40, 333-340.
[Kelly 2008b] Kelly, R.M.; Leemhuis, H.; Gaetjen, L.; Dijkhuizen, L. Evolution toward small molecule inhibitor resistance affects native enzyme function and stability, generating acarbose-insensitive cyclodextrin glucanotransferase variants (2008), J. Biol. Chem., 283, 10727-10734.
[Go 2007] Go, Y.H.; Kim, T.K.; Lee, K.W.; Lee, Y.H. Functional characteristics of cyclodextrin glucanotransferase from alkalophilic Bacillus sp. BL-31 highly specific for intermolecular transglycosylation of bioflavonoids (2007), J. Microbiol. Biotechnol., 17, 1550-1553.
[Moriwaki 2007] Moriwaki, C.; Costa, G.L.; Pazzetto, R.; Zanin, G.M.; Moraes, F.F.; Portilho, M.; Matioli, G. Production and characterization of a new cyclodextrin glycosyltransferase from Bacillus firmus isolated from Brazilian soil (2007), Process Biochem., 42, 1384-1390.
[Li 2009a] Li, Z.; Zhang, J.; Wang, M.; Gu, Z.; Du, G.; Li, J.; Wu, J.; Chen, J. Mutations at subsite -3 in cyclodextrin glycosyltransferase from Paenibacillus macerans enhancing alpha-cyclodextrin specificity (2009), Appl. Microbiol. Biotechnol., 83, 483-490.
[Kelly 2009] Kelly, R.M.; Dijkhuizen, L.; Leemhuis, H. The evolution of cyclodextrin glucanotransferase product specificity (2009), Appl. Microbiol. Biotechnol., 84, 119-133.
[Li 2010a] Li, Z.; Gu, Z.; Wang, M.; Du, G.; Wu, J.; Chen, J. Delayed supplementation of glycine enhances extracellular secretion of the recombinant alpha-cyclodextrin glycosyltransferase in Escherichia coli (2010), Appl. Microbiol. Biotechnol., 85, 553-561.
[Savergave 2008] Savergave, L.; Dhule, S.; Jogdand, V.; Nene, S.; Gadre, R. Production and single step purification of cyclodextrin glycosyltransferase from alkalophilic Bacillus firmus by ion exchange chromatography (2008), Biochem. Eng. J., 39, 510-515.
[Moriwaki 2009] Moriwaki, C.; Ferreira, L.; Rodella, J.; Matioli, G. A novel cyclodextrin glycosyltransferase from Bacillus sphaericus strain 41: production, characterization and catalytic properties (2009), Biochem. Eng. J., 48, 124-131.
[Zhao 2008] Zhao, H.; Naito, H.; Ueda, Y.; Okada, K.; Sadagane, K.; Izumi, M.; Nakajima, S.; Baba, N. Cyclomaltodextrin glucanotransferase-catalyzed transglycosylation from dextrin to alkanol maltosides (2008), Biosci. Biotechnol. Biochem., 72, 3006-3010.
[Svensson 2009] Svensson, D.; Ulvenlund, S.; Adlercreutz, P. Efficient synthesis of a long carbohydrate chain alkyl glycoside catalyzed by cyclodextrin glycosyltransferase (CGTase) (2009), Biotechnol. Bioeng., 104, 854-861.
[Jaitak 2009] Jaitak, V.; Kaul, V.K.; Bandna, V.K.; Kumar, N.; Singh, B.; Savergave, L.S.; Jogdand, V.V.; Nene, S. Simple and efficient enzymatic transglycosylation of stevioside by beta-cyclodextrin glucanotransferase from Bacillus firmus (2009), Biotechnol. Lett., 31, 1415-1420.
[Kuo 2009] Kuo, C.C.; Lin, C.A.; Chen, J.Y.; Lin, M.T.; Duan, K.J. Production of cyclodextrin glucanotransferase from an alkalophilic Bacillus sp. by pH-stat fed-batch fermentation (2009), Biotechnol. Lett., 31, 1723-1727.
[Fiedorowicz 2009] Fiedorowicz, M.; Khachatryan, G.; Konieczna-Molenda, A.; Tomasik, P. Formation of cyclodextrins with cyclodextrin glucosyltransferase stimulated with polarized light (2009), Biotechnol. Prog., 25, 147-150.
[Lo 2009] Lo, P.; Tan, C.; Hassan, O.; Ahmad, A.; Mahadi, N.; Illias, R. Improvement of excretory overexpression for Bacillus sp. G1 cyclodextrin glucanotransferase (CGTase) in recombinant Escherichia coli through medium optimization (2009), Biotechnology, 8, 184-193.
[Yoon 2009] Yoon, S.H.; Bruce Fulton, D.; Robyt, J.F. Synthesis of dopamine and L-DOPA-alpha-glycosides by reaction with cyclomaltohexaose catalyzed by cyclomaltodextrin glucanyltransferase (2009), Carbohydr. Res., 344, 2349-2356.
[Costa 2009] Costa, H.; del Canto, S.; Ferrarotti, S.; de Jimenez Bonino, M.B. Structure-function relationship in cyclodextrin glycosyltransferase from Bacillus circulans DF 9R (2009), Carbohydr. Res., 344, 74-79.
[Gaston 2009] Gaston, J.; Szerman, N.; Costa, H.; Krymkiewicz, N.; Ferrarotti, S. Cyclodextrin glycosyltransferase from Bacillus circulans DF 9R: activity and kinetic studies (2009), Enzyme Microb. Technol., 45, 36-41.
[Zhekova 2008] Zhekova, B.; Pishtiyski, I.; Stanchev, V. Investigation on cyclodextrin production with cyclodextrin glucanotransferase from Bacillus megaterium (2008), Food Technol. Biotechnol., 46, 328-334.
[Li 2009b] Li, Z.F.; Li, B.; Liu, Z.G.; Wang, M.; Gu, Z.B.; Du, G.C.; Wu, J.; Chen, J. Calcium leads to further increase in glycine-enhanced extracellular secretion of recombinant alpha-cyclodextrin glycosyltransferase in Escherichia coli (2009), J. Agric. Food Chem., 57, 6231-6237.
[Li 2009c] Li, Z.F.; Zhang, J.Y.; Sun, Q.; Wang, M.; Gu, Z.B.; Du, G.C.; Wu, J.; Chen, J. Mutations of lysine 47 in cyclodextrin glycosyltransferase from Paenibacillus macerans enhance beta-cyclodextrin specificity (2009), J. Agric. Food Chem., 57, 8386-8391.
[Kaulpiboon 2010a] Kaulpiboon, J.; Pongsawasdi, P.; Zimmermann, W. Altered product specificity of a cyclodextrin glycosyltransferase by molecular imprinting with cyclomaltododecaose (2010), J. Mol. Recognit., 23, 480-485.
[Kitayska 2011] Kitayska, T.; Petrova, P.; Ivanova, V.; Tonkova, A.I. Purification and properties of a new thermostable cyclodextrin glucanotransferase from Bacillus pseudalcaliphilus 8SB (2011), Appl. Biochem. Biotechnol., 165, 1285-1295.
[Li 2010b] Li, Z.; Li, B.; Gu, Z.; Du, G.; Wu, J.; Chen, J. Extracellular expression and biochemical characterization of alpha-cyclodextrin glycosyltransferase from Paenibacillus macerans (2010), Carbohydr. Res., 345, 886-892.
[Bautista 2012] Bautista, V.; Esclapez, J.; Perez-Pomares, F.; Martinez-Espinosa, R.M.; Camacho, M.; Bonete, M.J. Cyclodextrin glycosyltransferase: a key enzyme in the assimilation of starch by the halophilic archaeon Haloferax mediterranei (2012), Extremophiles, 16, 147-159.
[Ibrahim 2012] Ibrahim, A.S.; Al-Salamah, A.A.; El-Tayeb, M.A.; El-Badawi, Y.B.; Antranikian, G. A novel cyclodextrin glycosyltransferase from alkaliphilic Amphibacillus sp. NPST-10: purification and properties (2012), Int. J. Mol. Sci., 13, 10505-10522.
[Atanasova 2011] Atanasova, N.; Kitayska, T.; Bojadjieva, I.; Yankov, D.; Tonkova, A. A novel cyclodextrin glucanotransferase from alkaliphilic Bacillus pseudalcaliphilus 20RF: purification and properties (2011), Process Biochem., 46, 116-122.
[Han 2013b] Han, R.; Liu, L.; Shin, H.; Chen, R.; Li, J.; Du, G.; Chen, J. Systems engineering of tyrosine 195, tyrosine 260, and glutamine 265 in cyclodextrin glycosyltransferase from Paenibacillus macerans to enhance maltodextrin specificity for 2-O-D-glucopyranosyl-L-ascorbic acid synthesis (2013), Appl. Environ. Microbiol., 79, 672-677.
[Elbaz 2015] Elbaz, A.F.; Sobhi, A.; ElMekawy, A. Purification and characterization of cyclodextrin beta-glucanotransferase from novel alkalophilic bacilli (2015), Bioprocess Biosyst. Eng., 38, 767-776.
[Rostinawati 2015] Rostinawati, T.; Riani, C.; Elfahmi, E.; Sumirtapura, Y.; Retnoningrum, D. Y93F substitution of cyclodextrin glucanotransferase from Bacillus sp. A2-5a and its enzyme characterization (2015), Biotechnology, 14, 181-187.
[Schoeffer 2013] Schoeffer, J.d.a..N.; Klein, M.P.; Rodrigues, R.C.; Hertz, P.F. Continuous production of beta-cyclodextrin from starch by highly stable cyclodextrin glycosyltransferase immobilized on chitosan (2013), Carbohydr. Polym., 98, 1311-1316.
[Ara 2015] Ara, K.Z.; Lundemo, P.; Fridjonsson, O.H.; Hreggvidsson, G.O.; Adlercreutz, P.; Karlsson, E.N. A CGTase with high coupling activity using gamma-cyclodextrin isolated from a novel strain clustering under the genus Carboxydocella (2015), Glycobiology, 25, 514-523.
[Abdel-Naby 2015] Abdel-Naby, M.A.; Fouad, A.A.; El-Refai, H.A. Catalytic and thermodynamic properties of glycosylated Bacillus cereus cyclodextrin glycosyltransferase (2015), Int. J. Biol. Macromol., 76, 132-137.
[Dura 2016] Dura, A.; Rosell, C.M. Physico-chemical properties of corn starch modified with cyclodextrin glycosyltransferase (2016), Int. J. Biol. Macromol., 87, 466-472.
[Koo 2015] Koo, Y.; Lee, H.; Jeon, H.; Choi, H.; Choung, W.; Shim, J. Development and characterization of cyclodextrin glucanotransferase as a maltoheptaose-producing enzyme using site-directed mutagenesis (2015), Protein Eng. Des. Sel., 28, 531-537.
[Lee 2013] Lee, Y.; Zhou, Y.; Park, D.; Chang, J.; Choi, Y. beta-Cyclodextrin production by the cyclodextrin glucanotransferase from Paenibacillus illinoisensis ZY-08: Cloning, purification, and properties (2013), World J. Microbiol. Biotechnol., 29, 865-873.
[Wang 2017] Wang, H.; Zhou, W.; Li, H.; Rie, B.; Piao, C. Improved activity of beta-cyclodextrin glycosyltransferase from Bacillus sp. N-227 via mutagenesis of the conserved residues (2017), 3 Biotech, 7, 149 .
[Han 2020] Han, R.; Ni, J.; Zhou, J.; Dong, J.; Xu, G.; Ni, Y. Engineering of cyclodextrin glycosyltransferase reveals pH-regulated mechanism of enhanced long-chain glycosylated sophoricoside specificity (2020), Appl. Environ. Microbiol., 86, e00004-20 .
[Tao 2020] Tao, X.; Su, L.; Wang, L.; Chen, X.; Wu, J. Improved production of cyclodextrin glycosyltransferase from Bacillus stearothermophilus NO2 in Escherichia coli via directed evolution (2020), Appl. Microbiol. Biotechnol., 104, 173-185 .
[Tao 2019] Tao, X.; Su, L.; Wu, J. Current studies on the enzymatic preparation 2-O-alpha-D-glucopyranosyl-L-ascorbic acid with cyclodextrin glycosyltransferase (2019), Crit. Rev. Biotechnol., 39, 249-257 .
[Xia 2017] Xia, L.; Bai, Y.; Mu, W.; Wang, J.; Xu, X.; Jin, Z. Efficient synthesis of glucosyl-beta-cyclodextrin from maltodextrins by combined action of cyclodextrin glucosyltransferase and amyloglucosidase (2017), J. Agric. Food Chem., 65, 6023-6029 .
[Upadhyay 2019] Upadhyay, D.; Sharma, S.; Shrivastava, D.; Kulshreshtha, N.M. Production and characterization of beta-cyclodextrin glucanotransferase from Bacillus sp. ND1 (2019), J. Basic Microbiol., 59, 192-205 .
[Zhang 2017] Zhang, J.; Zhang, Y.; Li, M. High-level secretion and characterization of cyclodextrin glycosyltransferase in recombinant Komagataella phaffii (2017), J. Biotechnol., 259, 126-134 .
[Han 2017] Han, R.; Ge, B.; Jiang, M.; Xu, G.; Dong, J.; Ni, Y. High production of genistein diglucoside derivative using cyclodextrin glycosyltransferase from Paenibacillus macerans (2017), J. Ind. Microbiol. Biotechnol., 44, 1343-1354 .
[Li 2020] Li, X.; Sun, J.; Wang, W.; Guo, J.; Song, K.; Hao, J. Site-saturation mutagenesis of proline 176 in cyclodextrin glucosyltransferase from Bacillus sp. Y112 effects product specificity and enzymatic properties (2020), Process Biochem., 94, 180-189 .
[Jia 2018] Jia, X.; Ye, X.; Chen, J.; Lin, X.; Vasseur, L.; You, M. Purification and biochemical characterization of a cyclodextrin glycosyltransferase from Geobacillus thermoglucosidans CHB1 (2018), Starch Staerke, 70, 1700016 .